MNXR201770: reaction in the MetaNetX namespace

Reaction: Ca(2+) (MNXM128) [side 1] + 3 Li(+) (MNXM2690) [side 2] = Ca(2+) (MNXM128) [side 2] + 3 Li(+) (MNXM2690) [side 1]
Mass and charge balanced. Transport between compartments.

The same reaction in each source database:
- Rhea 72631: 3 Li(+)(out) + Ca(2+)(in) = 3 Li(+)(in) + Ca(2+)(out)
